Germinant receptors

Organism: Bacillus subtilis 168
Source: SubtiWiki functional category

Parent categories: Lifestyles > Sporulation > Germination

Genes and their functions:
- gerAA (BSU_33050): germination response to alanine
   product: part of the nutrient-gated gerAA-gerAB-gerAC ion channel
   reaction: the gerAA-gerAB-gerAC ion channel releases ions from the spore core in response to alanine to trigger Germination [PMID 37104613]; transducer the nutrient signal sensed by gerAB; triggers premature germination in response to morphological defects during sporulation [PMID 28605069]
   localization: outer surface of the inner spore membrane [PMID 23335419, 21696470]
- gerAB (BSU_33060): germination response to alanine
   product: alanine sensor of the nutrient-gated gerAA-gerAB-gerAC ion channel
   reaction: the gerAA-gerAB-gerAC ion channel releases ions from the spore core in response to L-alanine to trigger Germination [PMID 37104613]; triggers premature germination in response to morphological defects during sporulation [PMID 28605069]; binding of Li+ to trigger germination [PMID 40013823]
   localization: predicted to be an integral membrane protein with ten membrane-spanning helices [PMID 21378181]; inner spore membrane [PMID 26731423]
- gerAC (BSU_33070): germination response to L-alanine
   product: part of the nutrient-gated gerAA-gerAB-gerAC ion channel
   reaction: the gerAA-gerAB-gerAC ion channel releases ions from the spore core in response to L-alanine to trigger Germination [PMID 37104613]; triggers premature germination in response to morphological defects during sporulation [PMID 28605069]
   localization: cell membrane (according to UniProt); outer surface of the inner spore membrane [PMID 23335419, 21378181]
- gerBA (BSU_35800): germination response to the combination of glucose, fructose, and KCl
   product: part of the putative nutrient-gated gerBA-gerBB-gerBC ion channel
   reaction: the gerBA-gerBB-gerBC ion channel likely releases ions from the spore core in response to asparagine, glucose, fructose and K+ to trigger Germination, this requires the gerK locus [PMID 37104613]
   localization: spore inner membrane [PMID 21696470]
- gerBB (BSU_35810): germination
   product: part of the putative nutrient-gated gerBA-gerBB-gerBC ion channel
   reaction: the gerBA-gerBB-gerBC ion channel likely releases ions from the spore core in response to asparagine, glucose, fructose and K+ to trigger Germination, this requires the gerK locus [PMID 37104613]
   localization: spore inner membrane [PMID 21696470]
- gerBC (BSU_35820): germination
   product: part of the putative nutrient-gated gerBA-gerBB-gerBC ion channel
   reaction: the gerBA-gerBB-gerBC ion channel likely releases ions from the spore core in response to asparagine, glucose, fructose and K+ to trigger Germination, this requires the gerK locus [PMID 37104613]
   localization: outer surface of the inner spore membrane [PMID 23335419, 21685283]
- gerKA (BSU_03700): germination response to the combination of glucose, fructose, aspartate, and KCl
   product: part of the putative nutrient-gated gerKA-gerKB-gerKC ion channel
   reaction: the gerKA-gerKB-gerKC ion channel likely releases ions from the spore core in response to asparagine, glucose, fructose and K+ to trigger Germination, this requires the gerB locus [PMID 37104613]
   localization: outer surface of the inner spore membrane [PMID 23335419, 21696470]
- gerKB (BSU_03720): germination
   product: part of the putative nutrient-gated gerKA-gerKB-gerKC ion channel
   reaction: the gerKA-gerKB-gerKC ion channel likely releases ions from the spore core in response to asparagine, glucose, fructose and K+ to trigger Germination, this requires the gerB locus [PMID 37104613]
   localization: spore inner membrane [PMID 21696470]
- gerKC (BSU_03710): germination
   product: part of the putative nutrient-gated gerKA-gerKB-gerKC ion channel
   reaction: the gerKA-gerKB-gerKC ion channel likely releases ions from the spore core in response to asparagine, glucose, fructose and K+ to trigger Germination, this requires the gerB locus [PMID 37104613]
   localization: spore inner membrane [PMID 21696470]
- gerKD (BSU_03690): germination
   product: negative effector of the gerKA-gerKB-gerKC germinant receptor
   localization: membrane (according to UniProt)
